Type: synthetic organic

Targets:
citron rho-interacting serine/threonine kinase [CIT] (inhibitor, inhibition; pKd 8.0; human; PMID 38330278)
citron rho-interacting serine/threonine kinase [CIT] (inhibitor, inhibition; pIC50 7.9; human; PMID 38330278)

Ligand: C3TD879